Organism: Homo sapiens
EC: 3.6.4.13
Location: Nucleus; Mitochondrion matrix
General function: Involved in nucleic acid binding
Specific function: Major helicase player in mitochondrial RNA metabolism. Component of the mitochondrial degradosome (mtEXO) complex, that degrades 3' overhang double-stranded RNA with a 3'-to-5' directionality in an ATP-dependent manner. ATPase and ATP-dependent multisubstrate helicase, able to unwind double stranded (ds) DNA and RNA, and RNA/DNA heteroduplexes in the 5'-to-3' direction. Plays a role in the RNA surveillance system in mitochondria; regulates the stability of mature mRNAs, the removal of aberrantly formed mRNAs and the rapid degradation of non coding processing intermediates. Also implicated in recombination and chromatin maintenance pathways. May protect cells from apoptosis. Associates with mitochondrial DNA.
Domains: Helicase_C; (PF00271), SUV3_C (PF12513)

## Associated metabolites
Magnesium; Manganese; Adenosine triphosphate; Water; ADP; Phosphate

## Gene Ontology
Biological process: mitochondrial ncRNA surveillance; positive regulation of cell growth; negative regulation of apoptotic process; DNA recombination; mitochondrion morphogenesis; mitochondrial mRNA catabolic process; mitochondrial RNA 3'-end processing; positive regulation of mitochondrial RNA catabolic process; chromatin maintenance; mitochondrial mRNA surveillance
Cellular component: mitochondrial degradosome; mitochondrial nucleoid; nucleus
Function: catalytic activity; helicase activity; nucleoside-triphosphatase activity; binding; purine nucleoside binding; adenyl nucleotide binding; nucleoside binding; adenyl ribonucleotide binding; atp binding; nucleic acid binding; hydrolase activity, acting on acid anhydrides; hydrolase activity, acting on acid anhydrides, in phosphorus-containing anhydrides; pyrophosphatase activity; hydrolase activity
Molecular function: 3'-5' RNA helicase activity; DNA helicase activity; double-stranded RNA binding; ATP-dependent RNA helicase activity; DNA binding; ATP binding

## References
PMID 14702039, PMID 15489334, PMID 19608861, PMID 18669648, PMID 15164054, PMID 10453991, PMID 12466530, PMID 12694177, PMID 14561097, PMID 15096047, PMID 16176273, PMID 17352692

Protein: ATP-dependent RNA helicase SUPV3L1, mitochondrial (gene SUPV3L1, UniProt Q8IYB8, HMDBP08820, locus 10q22.1); also called SUV3-like protein 1, Suppressor of var1 3-like protein 1